Organism: Homo sapiens
Source: kinase.com, group

Members (47):
1. EIF2AK4, MAP2K1, MAP2K2, MAP2K3, MAP2K4, MAP2K5, MAP2K6, MAP2K7, MAP3K1, MAP3K14, MAP3K15, MAP3K19, MAP3K2, MAP3K3, MAP3K4, MAP3K5, MAP3K6, MAP3K8, MAP4K1, MAP4K2, MAP4K3, MAP4K4, MAP4K5, MINK1, MYO3A, MYO3B, NRK, OXSR1, PAK1, PAK2, PAK3, PAK4, PAK5, PAK6, SLK, STK10, STK24, STK25, STK3, STK39, STK4, STRADA, STRADB, TAOK1, TAOK2, TAOK3, TNIK

Category: STE